MIR1910 (Homo sapiens): relations recorded in Comparative Toxicogenomics Database

MIR1910 is affected by 17beta-estradiol [PMID 30328349]; Arsenic [PMID 25304211]; chromium(6+) [PMID 35101437]; paracetamol [PMID 25092309]; sodium arsenite [PMID 34032870].